CFL1 (Homo sapiens): relations recorded in PhosphoSitePlus

CFL1 has its phosphorylation controlled by LIMK1 [PMID 8824278, 10436159, 10559936, 10613909, 10644754, 11018042 and 110 more]; LIMK2 [PMID 8824278, 10436159, 10559936, 10613909, 10644754, 11018042 and 110 more]; PRKCA [PMID 19651622, 21406692, 22855535, 23312004, 27251275]; PRKD1 [PMID 8824278, 10436159, 10644754, 11171090, 11276226, 11294912 and 102 more]; SRC [PMID 15592455, 16497976, 18083107, 18180459, 19690332, 19802004 and 11 more]; TESK1 [PMID 8824278, 10436159, 10644754, 11171090, 11276226, 11294912 and 102 more].
CFL1 has its state changed by LIMK1 [PMID 8824278, 10436159, 10559936, 10613909, 10644754, 11018042 and 111 more].